xre regulon
Bacillus subtilis subsp. subtilis str. 168, Abasy Atlas

Regulator gene: BSU12510, phage PBSX transcriptional regulator

Repressed targets (6):
- xkdC (BSU12530), phage-like element PBSX protein XkdC: weak evidence
- xkdB (BSU12520), phage-like element PBSX protein XkdB: weak evidence
- yjzJ (BSU12519), hypothetical protein: weak evidence
- xkdD (BSU12540), phage-like element PBSX protein XkdD: weak evidence
- xtrA (BSU12550), phage-like element PBSX protein XtrA: weak evidence
- ykzK (BSU12539), hypothetical protein: weak evidence
